Organism: Mus musculus

Ligands in cell-cell communication lists:
1. GABA (made or released through Gad1+Gad2+Slc32a1): listed by NeuronChatDB; Neurotransmitter
2. gamma-Aminobutyric acid: listed by MEBOCOST; metabolite receptor

Receptor: Gabrg1
Protein name: Gamma-aminobutyric acid receptor subunit gamma-1